Organism: Homo sapiens

Regulation collected from pathway and interaction resources:
AR (Androgen receptor) regulates transcription of [this gene product] [HTRIdb; PMID 20610535]

Intercellular roles and location: intracellular

Target: MIDN
Identifier: Q504T8
Protein name: Midnolin